# MOCO_RNA_motif - Shewanellaceae

Organism: Shewanellaceae
Source: RegPrecise 3
Regulator type: RNA regulatory element
Genomes: Shewanella sp MR-4 (7 genes); Shewanella sp MR-7 (7 genes); Shewanella sp ANA-3 (7 genes); Shewanella oneidensis MR-1 (7 genes); Shewanella piezotolerans WP3 (8 genes); Shewanella denitrificans OS217 (7 genes); Shewanella frigidimarina NCIMB 400 (7 genes); Shewanella putrefaciens CN-32 (7 genes); Shewanella loihica PV-4 (8 genes); Shewanella baltica OS155 (7 genes); Shewanella amazonensis SB2B (8 genes); Shewanella sp W3-18-1 (7 genes); Shewanella woodyi ATCC 51908 (8 genes); Shewanella pealeana ATCC 700345 (8 genes); Shewanella sediminis HAW-EB3 (8 genes); Shewanella halifaxensis HAW-EB4 (8 genes)

Regulated gene orthologs, most conserved first:
- moaA (Molybdenum cofactor biosynthesis protein MoaA): 16 of 16 genomes (Shewmr4_0273, Shewmr7_3748, Shewana3_0274, SO_4452, swp_5009, Sden_0101, Sfri_0082, Sputcn32_0389, Shew_0087, Sbal_0284, Sama_3524, Sputw3181_0243, Swoo_4793, Spea_4120, Ssed_4402, Shal_0122)
- moaC (Molybdenum cofactor biosynthesis protein MoaC): 16 of 16 genomes (Shewmr4_0274, Shewmr7_3747, Shewana3_0275, SO_4451, swp_5007, Sden_0102, Sfri_0083, Sputcn32_0390, Shew_0089, Sbal_0285, Sama_3526, Sputw3181_0244, Swoo_4791, Spea_4118, Ssed_4400, Shal_0124)
- moaD (Molybdenum cofactor biosynthesis protein MoaD): 16 of 16 genomes (Shewmr4_0275, Shewmr7_3746, Shewana3_0276, SO_4450, swp_5006, Sden_0103, Sfri_0084, Sputcn32_0391, Shew_0090, Sbal_0286, Sama_3527, Sputw3181_0245, Swoo_4790, Spea_4117, Ssed_4399, Shal_0125)
- moaE (Molybdenum cofactor biosynthesis protein MoaE): 16 of 16 genomes (Shewmr4_0276, Shewmr7_3745, Shewana3_0277, SO_4449, swp_5005, Sden_0104, Sfri_0085, Sputcn32_0392, Shew_0091, Sbal_0287, Sama_3528, Sputw3181_0246, Swoo_4789, Spea_4116, Ssed_4398, Shal_0126)
- modA (Molybdenum ABC transporter, periplasmic molybdenum-binding protein ModA (TC 3.A.1.8.1)): 16 of 16 genomes (Shewmr4_0277, Shewmr7_3744, Shewana3_0278, SO_4448, swp_5004, Sden_0105, Sfri_0086, Sputcn32_0393, Shew_0092, Sbal_0288, Sama_3529, Sputw3181_0247, Swoo_4788, Spea_4115, Ssed_4397, Shal_0127)
- modB (Molybdenum ABC transporter, permease protein (TC 3.A.1.8.1)): 16 of 16 genomes (Shewmr4_0278, Shewmr7_3743, Shewana3_0279, SO_4447, swp_5002, Sden_0106, Sfri_0087, Sputcn32_0394, Shew_0093, Sbal_0289, Sama_3530, Sputw3181_0248, Swoo_4787, Spea_4114, Ssed_4396, Shal_0128)
- modC (Molybdenum ABC transporter, ATP-binding protein (TC 3.A.1.8.1)): 16 of 16 genomes (Shewmr4_0279, Shewmr7_3742, Shewana3_0280, SO_4446, swp_5001, Sden_0107, Sfri_0088, Sputcn32_0395, Shew_0094, Sbal_0290, Sama_3531, Sputw3181_0249, Swoo_4786, Spea_4113, Ssed_4395, Shal_0129)
- moaB (Molybdenum cofactor biosynthesis protein MoaB): 7 of 16 genomes (swp_5008, Shew_0088, Sama_3525, Swoo_4792, Spea_4119, Ssed_4401, Shal_0123)

Biological process: Molybdopterin biosynthesis; Molybdenum homeostasis
Effector: Molybdenum
Regulator family: RF01055
